Complex: Integrin alpha10-beta1 complex
Organism: Homo sapiens
Complex Portal accession: CPX-1817
Also called: alpha-10/beta-1 integrin complex; α10β1 integrin complex; ITGA10:ITGB1
Assembly: Heterodimer

Cell adhesion, bi-directional signaling receptor which functions as a link between the extra-cellular matrix and the cytoskeleton. Receptor for collagen.

Properties: Heterodimer of an alpha and a beta subunit. The alpha subunit is composed of an heavy and a light chain linked by a disulfide bond. The ligand-binding site forms in a region at the intersection of the integrin alpha-chain beta-propeller and the betaI domain, with the alpha chain being central in determining ligand specificity.

Gene Ontology: integrin-mediated signaling pathway (GO:0007229); cell-matrix adhesion (GO:0007160); alpha10-beta1 integrin complex (GO:0034680); transmembrane signaling receptor activity (GO:0004888)

Components:
- ITGA10 (Integrin alpha-10, UniProt O75578), 1 copy
- ITGB1 (Integrin beta-1, UniProt P05556), 1 copy

Reactome: R-HSA-215987
ChEMBL targets: CHEMBL3430895
Evidence: biological system reconstruction evidence based on paralogy evidence used in manual assertion (ECO:0005546)
References: PMID 9685391, PMID 19693543, PMID 12297042